fibroblast growth factor 2
KEGG ortholog K18497
Symbol: FGF2

[Pathways]
EGFR tyrosine kinase inhibitor resistance (map01521)
MAPK signaling pathway (map04010)
Ras signaling pathway (map04014)
Rap1 signaling pathway (map04015)
Calcium signaling pathway (map04020)
PI3K-Akt signaling pathway (map04151)
Signaling pathways regulating pluripotency of stem cells (map04550)
Regulation of actin cytoskeleton (map04810)
map04900 (map04900)
Kaposi sarcoma-associated herpesvirus infection (map05167)
Pathways in cancer (map05200)
Proteoglycans in cancer (map05205)
Chemical carcinogenesis - receptor activation (map05207)
Melanoma (map05218)
Breast cancer (map05224)
Gastric cancer (map05226)

[Functional classification]
KEGG Orthology (KO) > Brite Hierarchies > Protein families: signaling and cellular processes > Cytokines and neuropeptides
KEGG Orthology (KO) > Brite Hierarchies > Protein families: signaling and cellular processes > Glycosaminoglycan binding proteins
Cytokines and neuropeptides > Cytokines > Growth factors (RTK binding)
Glycosaminoglycan binding proteins > Heparan sulfate / Heparin > Growth factors/receptors

[Genes in model organisms]
Homo sapiens (human): FGF2
Mus musculus (house mouse): Fgf2
Rattus norvegicus (rat): Fgf2
Danio rerio (zebrafish): fgf2

[Cross-references]
GO: 0005104

[References]
Abraham JA et al. Human basic fibroblast growth factor: nucleotide sequence and genomic organization. EMBO J 5:2523-8 (1986) PMID:3780670
Okada-Ban M et al. Fibroblast growth factor-2. Int J Biochem Cell Biol 32:263-7 (2000) doi:10.1016/S1357-2725(99)00133-8
